Olfr3 (MGI:MGI:102697)
Organism: Mus musculus
Type: Gene Ontology causal activity model

Annotated activities:
- Or1j1 acts causally upstream of or within sensory perception of smell [PMID 14611657]
- Or1j1 acts causally upstream of or within G protein-coupled receptor signaling pathway [PMID 14611657]
- Or1j1 has olfactory receptor activity [PMID 14611657]
Other statements:
- Or1j1 (located in membrane) [PMID 14611657]